# NsrR regulon

Organism: Burkholderia pseudomallei K96243
Source: RegPrecise 3
Regulator type: Transcription factor
Regulation mode: repressor
Size: 5 genes in 5 operons
Method: comparative genomics reconstruction; positions are relative to the first gene's start codon

Regulated operons:
Operon nnrS
  Site: CATGCATCAAGAAAGCAAC at -39 (score 4.6)
  nnrS (BPSL2355): NnrS protein involved in response to NO
Operon nnrS
  Site: GATACATAATAAATGCATC at -36 (score 5)
  nnrS (BPSL2368): NnrS protein involved in response to NO
Operon norB
  Site: CATACATTCTTTGTACATG at -93 (score 4.6)
  norB (BPSL2351): Nitric-oxide reductase (EC 1.7.99.7), quinol-dependent
Operon hmp
  Site: GATGTATCGTTTGCGAATG at -39 (score 4.4)
  hmp (BPSL2840): Flavohemoprotein (Hemoglobin-like protein) (Flavohemoglobin) (Nitric oxide dioxygenase) (EC 1.14.12.17)
Operon PF10006
  Site: GTTGCTCACAATATGCATC at -144 (score 4.5)
  PF10006 (BPSS1139): hypothetical protein

Biological process: Nitrosative stress response
Effector: Nitric oxide
Regulator family: Rrf2
Regulator locus tag: BPSL2376, BPSL1483
Regulog: NsrR - Burkholderia
